Organism: Wolbachia pipientis wMel

Sub-pathway: menaquinol from 1,4-dihydroxy-2-naphthoate
Step 2 of 2: Ubiquinone/menaquinone biosynthesis C-methyltransferase UbiE, gene ubiE (WD_0393), UniProt Q73HZ4, EC 2.1.1.163, 2.1.1.201
  a 2-demethylmenaquinol + S-adenosyl-L-methionine = a menaquinol + S-adenosyl-L-homocysteine + H(+) [RHEA:42640]
  a 2-methoxy-6-(all-trans-polyprenyl)benzene-1,4-diol + S-adenosyl-L-methionine = a 5-methoxy-2-methyl-3-(all-trans-polyprenyl)benzene-1,4-diol + S-adenosyl-L-homocysteine + H(+) [RHEA:28286]
  Function: Methyltransferase required for the conversion of demethylmenaquinol (DMKH2) to menaquinol (MKH2) and the conversion of 2-polyprenyl-6-methoxy-1,4-benzoquinol (DDMQH2) to 2-polyprenyl-3-methyl-6-methoxy-1,4-benzoquinol (DMQH2).
  Evidence for the pathway: by sequence model

Pathway: menaquinone biosynthesis (quinol/quinone metabolism) in Wolbachia pipientis wMel.
